Curated chemical-gene interactions, Comparative Toxicogenomics Database
Organism: Bos taurus

Interactions in context:
- the compound inhibits the reaction [2,2'-azobis(2-amidinopropane) results in increased oxidation of ALB protein] (PMID 7767939)

Compound: Pindolol (MeSH D010869)
